Skin Aging, Cellular Senescence and Natural Polyphenols
Skin Aging, Cellular Senescence and Natural Polyphenols. Erika Csekes, et al. Int J Mol Sci. 2021 Dec;22(23):12641. PMC8657738, F4

Scheme of aging- and senescence-related changes in metabolic pathways in epidermal and dermal cells. AA, amino acid; ACC1, acetyl-CoA carboxylase; ACLY, ATP citrate lyase; AGPAT9, glycerol-3-phosphate acyltransferase 3; ALDOA, aldolase A; AMPK, 5′ AMP-activated protein kinase; BCKDHA, branched chain keto acid dehydrogenase; α-CEHC, α-carboxyethyl hydroxychroman; CS, citrate synthase; DDR, DNA damage response; DHE, dehydroepiandrosterone; DIC, dicarboxylate carrier; EPA, eicosapentaenoate; ETC, electron transport chain; FA, fatty acid; FBP1, fructose bisphosphatase 1; GLS, glutaminase; GK, glucokinase; HK2, hexokinase 2; 7-Hoca, 7-alpha-hydroxy-3-oxo-4-cholestenoate; LPA, lysophosphatidic acid; ME, malic enzyme; MMP, matrix metalloproteinases; ODC, ornithine decarboxylase 1; OIS, oncogene-induced senescence; PA, phosphatidic acid; PDH, pyruvate dehydrogenase; PDK, pyruvate dehydrogenase kinase; PDP2, pyruvate dehyrogenase phosphatase 2; PFK, phosphofructokinase; PPP, pentose phosphate pathway; pRb, retinoblastoma protein; PTGS2, prostaglandin-endoperoxide synthase 2; stGPI, 1-stearoylglycerophosphoinositol; TCA, tricarboxylic acid cycle.

Automatic matches of the figure's words to Homo sapiens gene names (unchecked): ME1, LPA, ACLY, CS, GLS, ODC1
